Vitamin A metabolism in Haemonchus contortus
Subsystem of Haecon_GEMv05, a genome-scale metabolic model of Haemonchus contortus. It holds 9 reactions and 3 genes.

1. Lecithin Retinol Acyltransferase (11-Cis) (MAR01506), EC 1.14.14.1
   11-cis-retinol + PC-LD pool => 2-lysolecithin pool + retinyl-ester  (cytosol)
   Evidence: PMID 1503811

2. Lecithin Retinol Acyltransferase (9-Cis) (MAR01507), EC 5.4.99.7
   9-cis-retinol + PC-LD pool => 2-lysolecithin pool + Fatty Acid 9-Cis-Retinol  (cytosol)
   Evidence: PMID 1503811

3. Retinol Dehydrogenase (9-Cis, NADPH) (MAR01690), EC 1.1.1.105
   9-cis-retinol + NADP+ => 9-cis-retinal + H+ + NADPH  (cytosol)
   Genes: V3C99_015458
   Evidence: PMID 12226107, 12372410, 12435598, 1503811, 15258582, 15322982

4. MAR02993, EC 2.5.1.18
   9-cis-retinal + H+ + NADPH + O2 => 4-OH-retinal + H2O + NADP+  (cytosol)
   Evidence: PMID 9647871

5. MAR02960, EC 2.5.1.18
   11-cis-retinal + H+ + NADPH + O2 => 4-OH-9-cis-retinal + H2O + NADP+  (cytosol)
   Evidence: PMID 9647871

6. Glucuronosyltransferase (MAR03031), EC 2.4.1.17
   UDP-glucuronate + Rac-5,6-Epoxy-Retinoate => rac-5,6-epoxy-retinoyl-beta-D-glucuronide + UDP  (cytosol)
   Genes: V3C99_007068 or V3C99_007540
   Evidence: PMID 10702251

7. MAR03036, EC 1.14.99.1
   H2O + 2 NAD+ + Vitamin A2 <=> 3 H+ + 2 NADH + All-Trans-3,4-Didehydroretinoate  (cytosol)
   Evidence: PMID 9647871

8. MAR03041, EC 2.1.1.6
   13,14-Epoxy-Retinol <=> 14-Hydroxy-4,14-Retro-Retinol  (cytosol)
   Evidence: PMID 9647871

9. MAR03131
   H2O + 13,14-Epoxy-Retinol <=> 13,14-Dihydroxy-Retinol  (cytosol)
   Evidence: PMID 7642543